Organism: Escherichia coli
Category: Protein

## Description
The glycine cleavage system is a polycistronic operon consisting of gcvT, gcvH, and gcvP. This operon irs regulated positively by CRP-cAMP DNA-binding transcriptional dual regulator binding to -145.5 or -313.15, Lrp (Lrp transcriptional dual regulator) binding to -161 or GcvA (GcvA DNA-binding transcriptional dual regulator) binding to -226 or -258 It regulates negatively through GcvA (GcvA DNA-binding transcriptional dual regulator) binding to -44, -66, -226 or -258, or PurR-Hypoxanthine DNA-binding transcriptional repressor binding to 7.5

## Steps
1. RNA polymerase sigma 70 (rpoC, rpoB, rpoA, rpoD) => RNA polymerase sigma 70 (rpoC, rpoB, rpoA, rpoD) (the change is not specified)
2. RNA polymerase sigma 70 (rpoC, rpoB, rpoA, rpoD) => Promoter + RNA polymerase sigma 70 (rpoC, rpoB, rpoA, rpoD)
3. Leucine-responsive regulatory protein (lrp) + L-Leucine => Leucine-responsive regulatory protein (lrp)

## Proteins
DNA-directed RNA polymerase subunit beta (rpoB, P0A8V2); DNA-directed RNA polymerase subunit beta' (rpoC, P0A8T7); RNA polymerase, sigma 70 (sigma D) factor (rpoD, P00579); DNA-directed RNA polymerase subunit alpha (rpoA, P0A7Z4); Leucine-responsive regulatory protein (lrp, P0ACJ0)

## Metabolites
L-Leucine

Pathway: Operon: Glycine Cleavage System III (SMP0002216, PW002284)